Olfr535 (MGI:MGI:3030369)
Organism: Mus musculus
Type: Gene Ontology causal activity model

Annotated activities:
- Or13a22 acts causally upstream of or within G protein-coupled receptor signaling pathway [PMID 14611657]
- Or13a22 acts causally upstream of or within sensory perception of smell [PMID 14611657]
- Or13a22 has olfactory receptor activity [PMID 14611657]
Other statements:
- Or13a22 (located in membrane) [PMID 14611657]